PROZ (Homo sapiens): relations recorded in Comparative Toxicogenomics Database

PROZ is affected by (+)-catechin [PMID 24763279]; 2,3,7,8-tetrachlorodibenzodioxine [PMID 21296121]; Arsenic [PMID 25304211]; N-Nitrosopyrrolidine [PMID 32234424]; O-methyleugenol [PMID 32234424]; Rosiglitazone [PMID 25572481]; aristolochic acid A [PMID 33212167]; benzo[a]pyrene [PMID 27901495, 32234424]; cisplatin [PMID 27392435]; copper(II) sulfate [PMID 19549813]; cyclosporin A [PMID 19770486, 25562108, 27989131]; malathion [PMID 37047231]; permethrin [PMID 37047231]; valproic acid [PMID 29154799].